SFTPD: innate immunity interactions
Curated in InnateDB. Organism: Homo sapiens.

SFTPD directly interacts with DMBT1 (direct interaction). solid phase assay, PMID 9153228
SFTPD physically associates with MPO (physical association). pull down, mature neutrophil, peripheral blood, PMID 21204009